MNXR186897: tryptophan--tRNA ligase

Reaction: diphosphate + AMP = ATP + L-tryptophan + a tRNATrp
Not balanced or not checked.
Compounds:
- diphosphate (MNXM11; chebi:33019), HO7P2, charge -3, SMILES [H]OP(=O)([O-])OP(=O)([O-])[O-]
- AMP (MNXM728294; chebi:456215), C10H12N5O7P, charge -2, SMILES NC1=NC=NC2=C1N=CN2[C@@H]1O[C@H](COP(=O)([O-])[O-])[C@@H](O)[C@H]1O
- ATP (MNXM3; chebi:30616), C10H12N5O13P3, charge -4, SMILES NC1=NC=NC2=C1N=CN2[C@@H]1O[C@H](COP(=O)([O-])OP(=O)([O-])OP(=O)([O-])[O-])[C@@H](O)[C@H]1O
- L-tryptophan (MNXM741553; chebi:57912), C11H12N2O2, charge 0, SMILES [NH3+][C@@H](CC1=CNC2=C1C=CC=C2)C(=O)[O-]
- a tRNATrp (MNXM90755; metacycM:TRP-tRNAs), C28H34N11O21P3*, charge -3, SMILES [*]OP(=O)([O-])OC[C@H]1O[C@@H](N2C=CC(N)=NC2=O)[C@H](O)[C@@H]1OP(=O)([O-])OC[C@H]1O[C@@H](N2C=CC(N)=NC2=O)[C@H](O)[C@@H]1OP(=O)([O-])OC[C@H]1O[C@@H](N2C=NC3=C(N)N=CN=C32)[C@H](O)[C@@H]1O
EC numbers: 6.1.1.2 (tryptophan--tRNA ligase)

The same reaction in each source database:
- ModelSEED rxn46484: ATP + L-Tryptophan + TRP-tRNAs = PPi + AMP
